E-cadherin signaling in keratinocytes
Signed pathway graph from NCI-PID. Organism: Homo sapiens.
Genes (13): AJUBA, CASR, CTNNA1, CTNND1, EGFR, FYN, PAK1, PIP5K1A, PLCG1, RAC1, SRC, VASP, ZYX

GTP activates or gives rise to (+) RhoA/GTP; GDP; PAK1
RAC1/GDP activates or gives rise to (+) GDP; PAK1
RhoA/GDP activates or gives rise to (+) GDP; RhoA/GTP
AKT1-2 activates or gives rise to (+) AKT1-2-active
PI-4-P activates or gives rise to (+) PI-4-5-P2
homophilic cell adhesion activates or gives rise to (+) E-cadherin/Ca2+/beta catenin-gamma catenin/alpha catenin/p120 catenin
Ca2+ activates or gives rise to (+) RhoA/GTP; CASR; E-cadherin/Ca2+/beta catenin-gamma catenin/alpha catenin/p120 catenin
Ca2+ promotes (+) keratinocyte differentiation (process)
CASR activates or gives rise to (+) FYN
RhoA/GTP activates or gives rise to (+) FYN
E-cadherin/beta catenin-gamma catenin/alpha catenin/p120 catenin is a complex of SRC, FYN, CTNND1, CTNNA1, E-cadherin/beta catenin-gamma catenin
E-cadherin/beta catenin-gamma catenin/alpha catenin/p120 catenin activates or gives rise to (+) E-cadherin/Ca2+/beta catenin-gamma catenin/alpha catenin/p120 catenin
E-cadherin/Ca2+/beta catenin-gamma catenin/alpha catenin/p120 catenin activates or gives rise to (+) PI3K; PIP5K1A; JUB; VASP; ZYX; formin 1
formin 1 promotes (+) adherens junction organization (process); actin cable formation (process)
VASP promotes (+) establishment of polarity of embryonic epithelium (process); actin cable formation (process); adherens junction organization (process)
JUB promotes (+) adherens junction organization (process)
PIP5K1A activates or gives rise to (+) PI-4-5-P2
PI-4-5-P2 activates or gives rise to (+) DAG; IP3; PI-3-4-5-P3
PI3K activates or gives rise to (+) PI-3-4-5-P3; PI3K
PI-3-4-5-P3 activates or gives rise to (+) AKT1-2-active; PLCG1
PLCG1 activates or gives rise to (+) IP3
IP3 activates or gives rise to (+) Ca2+
AKT1-2-active promotes (+) keratinocyte differentiation (process)
AKT1-2-active suppresses (-) apoptosis (process)
EGFR(dimer) is a complex of E-cadherin/Ca2+/beta catenin-gamma catenin/alpha catenin/p120 catenin, EGFR
EGFR(dimer) activates or gives rise to (+) PAK1